MIBiG BGC0001574: SF2768

Organism: Streptomyces thioluteus (NCBI taxon 66431)
Biosynthetic class: NRPS, Type I
Locus: KY427327.1
Annotation: completeness unknown, quality questionable.

Compounds
SF2768: C16H24N4O4, 336.1798 Da; SMILES [C-]#[N+]C(C)CC(=O)NCC1CCC(NC(=O)CC(C)[N+]#[C-])C(O)O1; bioactivity: chalcophore; structure evidence: NMR [doi:10.1021/acschembio.7b00897]; database ids npatlas:NPA028494

Genes, in cluster order
ATY72541.1 (484 aa, + strand): MFS transporter. predicted role: transport
ATY72540.1 (365 aa, + strand): 3-oxoacyl-ACP synthase. predicted role: biosynthetic, additional; domains fabH
ATY72539.1 (78 aa, + strand): acyl carrier protein. predicted role: biosynthetic, additional; domain order PP-binding
ATY72528.1 (295 aa, + strand): taurine catabolism dioxygenase. predicted role: biosynthetic, additional; domain order TauD
ATY72538.1 (177 aa, + strand): FcoT-like protein
ATY72527.1 (530 aa, + strand): AMP-ligase. predicted role: biosynthetic, additional; domain order AMP-binding
ATY72526.1 (85 aa, + strand): phosphopantetheine attachment domain. predicted role: biosynthetic, additional; domain order PP-binding
ATY72525.1 (1426 aa, + strand): non-ribosomal peptide synthetase. predicted role: biosynthetic; domain order Condensation_Starter - AMP-binding - PCP - TD
ATY72537.1 (330 aa, + strand): ABC transporter substrate-binding protein. predicted role: transport
ATY72536.1 (320 aa, + strand): iron chelate uptake ABC transporter. predicted role: transport
ATY72535.1 (267 aa, + strand): iron complex transport ATP-binding protein. predicted role: transport
ATY72542.1 (253 aa, + strand): hydroxylase
ATY72534.1 (257 aa, - strand): AraC family transcriptional regulator
ATY72533.1 (333 aa, + strand): ABC transporter substrate-binding protein. predicted role: transport
ATY72532.1 (511 aa, + strand): ABC transporter ATP-binding protein. predicted role: transport
ATY72531.1 (347 aa, + strand): ATPase. predicted role: transport
ATY72530.1 (503 aa, - strand): serine protease
ATY72529.1 (230 aa, + strand): RNA polymerase subunit sigma. predicted role: regulatory

References: PMID 29131568, doi:10.1021/acschembio.7b00897